Ligand: Dsc3
Organism: Mus musculus
Protein name: Desmocollin-3

Receptors in cell-cell communication lists:
- Dsg3 (Desmoglein-3): listed by CellChatDB v2, ConnectomeDB2025, LIANA mouse consensus; DESMOSOME signalling; cell-cell contact; inferred from the human pair; PMID 27298358
- Dsg4 (Desmoglein-4): listed by CellChatDB v2, ConnectomeDB2025, LIANA mouse consensus; DESMOSOME signalling; cell-cell contact; inferred from the human pair; PMID 27298358
- Dsc3 (Desmocollin-3): listed by ConnectomeDB2025; inferred from the human pair; PMID 21098030
- Dsg1a (Desmoglein-1-alpha): listed by ConnectomeDB2025; inferred from the human pair; PMID 27298358
- Dsg2 (Desmoglein-2): listed by ConnectomeDB2025; inferred from the human pair; PMID 27298358
- Ryk (Inactive tyrosine-protein kinase RYK): listed by NicheNet v1; predicted